RAC-alpha serine/threonine-protein kinase (gene AKT1, UniProt P31749, HMDBP01385, locus 14q32.32|14q32.32); also called PKB, Protein kinase B, Proto-oncogene c-Akt, RAC-PK-alpha

Organism: Homo sapiens
Type: enzyme
EC: 2.7.11.1
Location: Cell membrane; Nucleus; Cytoplasm
General function: Involved in protein serine/threonine kinase activity
Specific function: Plays a role as a key modulator of the AKT-mTOR signaling pathway controlling the tempo of the process of newborn neurons integration during adult neurogenesis, including correct neuron positioning, dendritic development and synapse formation. General protein kinase capable of phosphorylating several known proteins. Phosphorylates TBC1D4. Signals downstream of phosphatidylinositol 3-kinase (PI(3)K) to mediate the effects of various growth factors such as platelet-derived growth factor (PDGF), epidermal growth factor (EGF), insulin and insulin-like growth factor I (IGF-I). Plays a role in glucose transport by mediating insulin-induced translocation of the GLUT4 glucose transporter to the cell surface. Mediates the antiapoptotic effects of IGF-I. Mediates insulin-stimulated protein synthesis by phosphorylating TSC2 at 'Ser-939' and 'Thr-1462', thereby activating mTORC1 signaling and leading to both phosphorylation of 4E-BP1 and in activation of RPS6KB1. Promotes glycogen synthesis by mediating the insulin-induced activation of glycogen synthase
Domains: PH (PF00169), Pkinase (PF00069), Pkinase_C (PF00433)

Associated metabolites:
Sumatriptan; Arsenic trioxide (PMID 12472888, 12529330, 15580309, 15916724, 16239170); Epidermal growth factor; Tempo

Pathways:
Fc Epsilon Receptor I Signaling in Mast Cells (SMP00358); Insulin Signalling (SMP00391); Intracellular Signalling Through Adenosine Receptor A2a and Adenosine (SMP00320); Intracellular Signalling Through Adenosine Receptor A2b and Adenosine (SMP00321); Leucine Stimulation on Insulin Signaling (SMP00682); Lysophosphatidic Acid LPA1 Signalling (SMP63746); Lysophosphatidic Acid LPA2 Signalling (SMP63753); Lysophosphatidic Acid LPA3 Signalling (SMP63755); Lysophosphatidic Acid LPA4 Signalling (SMP63756); Lysophosphatidic Acid LPA5 Signalling (SMP63757); Lysophosphatidic Acid LPA6 Signalling (SMP63759)

Gene Ontology:
Function: protein serine/threonine kinase activity; protein kinase activity; purine nucleoside binding; binding; catalytic activity; transferase activity; transferase activity, transferring phosphorus-containing groups; kinase activity; nucleoside binding; adenyl nucleotide binding; adenyl ribonucleotide binding; atp binding
Process: metabolic process; phosphorylation; phosphate metabolic process; phosphorus metabolic process; cellular metabolic process; protein amino acid phosphorylation

References:
PMID 15489334, PMID 18669648, PMID 17081983, PMID 15047712, PMID 9736715, PMID 9512493, PMID 10983986, PMID 20059950, PMID 19713527, PMID 11839817, PMID 1851997, PMID 11508278, PMID 1718748, PMID 1533586, PMID 8978681, PMID 10716693, PMID 11598301, PMID 11994271, PMID 12042314, PMID 12149249, PMID 12150915, PMID 12244301, PMID 14761976, PMID 14749367, PMID 15118108, PMID 16139227, PMID 15718470, PMID 17013611, PMID 17611497